Automatic matches of the figure's words to Homo sapiens gene names (unchecked): SIRT3, SIRT1, NRF1
Automatic matches of the figure's words to Mus musculus gene names (unchecked): Sirt3, Sirt1, Nrf1, oh

Caption: Mitochondrial dysfunction is characterized by elevated cytoplasmic calcium levels, ATP depletion, mitochondrial membrane potential failure, and increased reactive oxygen species production. Mitochondrial dysfunction is also associated with DNA damage and defective mitochondrial biogenesis. Mitophagy enhancers like Urolithin A, NAD+, Resveratrol and Spermidine, and physical exercise, promote effective mitophagy, mitochondrial dynamics, and mitochondrial biogenesis through the Sirtuin pathway. Pharmacological induction of PGC-1a through the AMPK-SIRT1 pathway stimulates mitochondrial biogenesis and improves mitochondrial health. PGC-1a and NRF2 activity affects mitochondrial detoxification and mitophagy induction. Pharmacological modulation of mitophagy and mitochondrial biogenesis may play an important role in mitochondrial homeostasis during stress, promoting healthy aging.
Paper: Are mitophagy enhancers therapeutic targets for Alzheimer’s disease?. Jangampalli Adi Pradeepkiran, et al. Biomed Pharmacother. ;149:112918-112918. PMC9148418, F6
Pathway figure: Pharmacological modulation of healthy aging with urolithin A, NAD+, resveratrol and spermidine
